# MAVS
Type: protein
Organism: Homo sapiens
Identifier: Q7Z434
Protein name: Mitochondrial antiviral-signaling protein

Curated causal relations that act on it:
- DDX58 (Antiviral innate immune response receptor RIG-I) up-regulates the activity of MAVS by binding.
  Evidence (PMID 19052324; Homo sapiens): Initially, RIG-I and MDA5 sense dsRNA in the cytoplasm, produced as a by-product of RNA virus replication.Once one or both of these sensors are activated, they interact with a mitochondrial membrane protein called MAVS (mitochondrial antiviral) (also called IPS1, Cardif, and VISA). They signal to the mitochondrial membrane protein MAVS, which in turn activates the kinases TBK1 and IKKɛ.
- ECSIT (Evolutionarily conserved signaling intermediate in Toll pathway, mitochondrial) up-regulates the activity of MAVS by binding.
  Evidence (PMID 22588174; Homo sapiens): ECSIT interacts with IPS-1 ECSIT enhances IPS-1-mediated IFN-Beta promoter activation
- IFIH1 (Interferon-induced helicase C domain-containing protein 1) up-regulates the activity of MAVS by binding.
  Evidence (PMID 19052324; Homo sapiens): Initially, RIG-I and MDA5 sense dsRNA in the cytoplasm, produced as a by-product of RNA virus replication.Once one or both of these sensors are activated, they interact with a mitochondrial membrane protein called MAVS (mitochondrial antiviral) (also called IPS1, Cardif, and VISA). They signal to the mitochondrial membrane protein MAVS, which in turn activates the kinases TBK1 and IKKɛ.
- ABL1 (Tyrosine-protein kinase ABL1) up-regulates the activity of MAVS by phosphorylation.
  Evidence (PMID 19914245; Homo sapiens): A phosphotyrosine specific antibody indicated that MAVS was phosphorylated by c-Abl.
- 9b (ORF9b protein, Severe acute respiratory syndrome-related coronavirus) destabilizes MAVS (indirect).
  Evidence (PMID 25135833; Homo sapiens): SARS-coronavirus Open Reading frame-9b Suppresses Innate Immunity by Targeting Mitochondria and the MAVS/TRAF3/TRAF6 Signalosome. Acting on mitochondria, ORF-9b targets the mitochondrial-associated adaptor molecule MAVS signalosome by usurping PCBP2 and the HECT domain E3 ligase AIP4 to trigger the degradation of MAVS, TRAF3, and TRAF 6.
- FAF1 (FAS-associated factor 1) down-regulates the activity of MAVS by binding.
  Evidence (PMID 30472208; Homo sapiens, HEK-293T cell): We find that the scaffold protein FAF1 forms aggregates that negatively regulate MAVS.FAF1 antagonizes the poly-ubiquitination and aggregation of MAVS by competing with TRIM31 for MAVS association.
- M (Membrane protein, Severe acute respiratory syndrome coronavirus 2) down-regulates the activity of MAVS by binding.
  Evidence (PMID 33110251; Homo sapiens, HEK-293 cell): Here, we identified SARS-CoV-2 membrane glycoprotein M as a negative regulator of the innate immune response. We found that the M protein interacted with the central adaptor protein MAVS in the innate immune response pathways. This interaction impaired MAVS aggregation and its recruitment of downstream TRAF3, TBK1, and IRF3, leading to attenuation of the innate antiviral response. Our findings reveal a mechanism by which SARS-CoV-2 evades the innate immune response and suggest that the M protein of SARS-CoV-2 is a potential target for the development of SARS-CoV-2 interventions.
- NLRX1 (NLR family member X1) down-regulates the activity of MAVS by binding.
  Evidence (PMID 18200010; Homo sapiens, HeLa cell, HEK-293T cell): Here we describe human NLRX1, a highly conserved nucleotide-binding domain (NBD)- and leucine-rich-repeat (LRR)-containing family member (known as NLR) that localizes to the mitochondrial outer membrane and interacts with MAVS. Expression of NLRX1 results in the potent inhibition of RLH- and MAVS-mediated interferon-beta promoter activity and in the disruption of virus-induced RLH-MAVS interactions. Co-immunoprecipitation studies demonstrate that HA–NLRX1 interacts with MAVS but not with other known mitochondrial outer membrane proteins (BCL2 and BCL2L1), indicating specificity of the NLRX1–MAVS interaction. Finally, endogenous NLRX1 associates strongly with endogenous MAVS after immunoprecipitation with two different MAVS antibodies
- PCBP2 (Poly(rC)-binding protein 2) destabilizes MAVS by binding.
  Evidence (PMID 19881509; Homo sapiens, HEK-293T cell): PCBP2 mediates degradation of the adaptor MAVS via the HECT ubiquitin ligase AIP4.
- PRKACA (cAMP-dependent protein kinase catalytic subunit alpha) down-regulates the activity of MAVS by phosphorylation.
  Evidence (PMID 28934360; Homo sapiens): Mutagenesis indicated that PKACalpha phosphorylated wild-type VISA and the VISA mutants VISA (S100A), VISA (T234A) and VISA (S238A) but not VISA (T54A) (XREF_FIG, panel C). We found that PKACalpha caused degradation of wild-type VISA but not VISA (T54A) or VISA (K7/500R), in which either the PKACs mediated phosphorylation or MARCH5 mediated K48 linked polyubiquitination residues are mutated (XREF_FIG, panel G).
- TRIM25 (E3 ubiquitin/ISG15 ligase TRIM25) destabilizes MAVS by polyubiquitination at Lys7 (kTYKYICR), Lys10 (FAEDKTYkYICRNFS).
  Evidence (PMID 22626058; Homo sapiens, HEK-293 cell; K48): We report here that RLR activation triggers MAVS ubiquitination on lysine 7 and 10 by the E3 ubiquitin ligase TRIM25 and marks it for proteasomal degradation concomitantly with downstream signaling.
- ITCH (E3 ubiquitin-protein ligase Itchy homolog) destabilizes MAVS by ubiquitination at Lys420 (GLGSELSkPGVLASQ), Lys371 (PTSMVLTkVSASTVP).
  Evidence (PMID 19881509; Homo sapiens, HEK-293T cell): These data collectively indicate that AIP4 is the E3 ligase for MAVS. We generated single substitutions (K362A, K371A or K420A) and combined point substitutions of MAVS and tested their degradation. K371A or K420A MAVS showed partial resistance to PCBP2-induced degradation (data not shown), whereas MAVS with the combined substitutions K371A and K420A (KK-AA) completely withstood the degradation
- RNF5 (E3 ubiquitin-protein ligase RNF5) destabilizes MAVS by ubiquitination at Lys362 (RAGMVPSkVPTSMVL), Lys461 (GPEENEYkSEGTFGI).
  Evidence (PMID 20483786; Homo sapiens, HEK-293 cell): In this study, we showed that the E3 ubiquitin ligase RING-finger protein 5 (RNF5) interacted with VISA at mitochondria in a viral infection-dependent manner. Domain mapping experiments indicated that the C-terminal transmembrane domain of VISA was required for its interaction with RNF5. RNF5 targeted VISA at K362 and K461 for K48-linked ubiquitination and degradation after viral infection, whereas knockdown of RNF5 reversed virus-induced downregulation of VISA at the early phase.